Organism: Homo sapiens
Source: HGNC, mainclass

Members (7):
- AWAT1, AWAT2, DGAT2, DGAT2L6, MOGAT1, MOGAT2, MOGAT3

Category: Diacylglycerol O-acyltransferase 2 family